MNXR161630: Phospholipid: diacylglycerol acyltransferase (14:0/20:5(5Z,8Z,11Z,14Z,17Z)/20:5(5Z,8Z,11Z,14Z,17Z))

Reaction: 1,2-Diacyl-sn-glycerol(14:0/20:5(5Z,8Z,11Z,14Z,17Z)) + Phosphatidylcholine(16:1(9Z)/20:5(5Z,8Z,11Z,14Z,17Z)) = 1-16:1(9Z)-2-lysophosphatidylcholine + Triacylglycerol (14:0/20:5(5Z,8Z,11Z,14Z,17Z)/20:5(5Z,8Z,11Z,14Z,17Z))
Not balanced or not checked.
Compounds:
- 1,2-Diacyl-sn-glycerol(14:0/20:5(5Z,8Z,11Z,14Z,17Z)) (MNXM1091508; biggM:12dgr140205n3)
- Phosphatidylcholine(16:1(9Z)/20:5(5Z,8Z,11Z,14Z,17Z)) (MNXM1093744; biggM:pc1619Z205n3)
- 1-16:1(9Z)-2-lysophosphatidylcholine (MNXM1091650; biggM:1agpc161)
- Triacylglycerol (14:0/20:5(5Z,8Z,11Z,14Z,17Z)/20:5(5Z,8Z,11Z,14Z,17Z)) (MNXM1094169; biggM:tag140205n3205n3)

The same reaction in each source database:
- BiGG PLDAGAT_MYRS_EPA_EPA_PC_3_c (Phospholipid: diacylglycerol acyltransferase (14:0/20:5(5Z,8Z,11Z,14Z,17Z)/20:5(5Z,8Z,11Z,14Z,17Z))): 1-16:1(9Z)-2-lysophosphatidylcholine + Triacylglycerol (14:0/20:5(5Z,8Z,11Z,14Z,17Z)/20:5(5Z,8Z,11Z,14Z,17Z)) = 1,2-Diacyl-sn-glycerol(14:0/20:5(5Z,8Z,11Z,14Z,17Z)) + Phosphatidylcholine(16:1(9Z)/20:5(5Z,8Z,11Z,14Z,17Z))
